SLX8 (SGD:S000000918)
Organism: Saccharomyces cerevisiae S288C
Type: Gene Ontology causal activity model

Annotated activities:
- SLX8 acts in protein ubiquitination (input KAR9) [PMID 26906737]
- SLX8 acts in protein sumoylation [PMID 16387868]
- SLX8 acts in telomere maintenance [PMID 16428246]
- SLX8 acts in DNA damage response [PMID 11139495]
- SLX8 acts in protein ubiquitination [PMID 18032921]
- SLX8 has ubiquitin-protein transferase activity; input RAD52 [PMID 17848550]
- SLX8 has zinc ion binding [PMID 30358795]
Other statements:
- SLX8 (contributes to ubiquitin-protein transferase activity (input KAR9)) [PMID 26906737]
- SLX8 (contributes to ubiquitin-protein transferase activity (input RAD52)) [PMID 18032921]
- SLX8 (contributes to ubiquitin-protein transferase activity (input RAD57)) [PMID 18032921]
- SLX8 (contributes to ubiquitin-protein transferase activity) [PMID 17728242]
- SLX8 (located in cytoplasm) [PMID 22842922]
- SLX8 (located in kinetochore) [PMID 26906737]
- SLX8 (located in nucleus) [PMID 26906737]
- SLX8 (part of SUMO-targeted ubiquitin ligase complex) [PMID 17848550]